MNXR195863: benzoylsuccinyl-CoA thiolase

Reaction: succinyl-CoA (MNXM1104774) + benzoyl-CoA (MNXM1363941) + 5 H(+) (MNXM1) = (S)-2-Benzoylsuccinyl-CoA (MNXM1370286) + CoA (MNXM727276)
Mass and charge balanced.
Compounds:
- succinyl-CoA (MNXM1104774; chebi:57292), C25H35N7O19P3S, charge -5, SMILES CC(C)(COP(=O)([O-])OP(=O)([O-])OC[C@H]1O[C@@H](N2C=NC3=C2N=CN=C3N)[C@H](O)[C@@H]1OP(=O)([O-])[O-])[C@@H](O)C(=O)NCCC(=O)NCCSC(=O)CCC(=O)[O-]
- benzoyl-CoA (MNXM1363941; chebi:57369), C28H36N7O17P3S, charge -4, SMILES CC(C)(COP(=O)([O-])OP(=O)([O-])OC[C@H]1O[C@@H](N2C=NC3=C2N=CN=C3N)[C@H](O)[C@@H]1OP(=O)([O-])[O-])[C@@H](O)C(=O)NCCC(=O)NCCSC(=O)C1=CC=CC=C1
- H(+) (MNXM1; mnx:PROTON), H, charge 1, SMILES [H+]
- (S)-2-Benzoylsuccinyl-CoA (MNXM1370286; keggC:C09820), C32H44N7O20P3S, charge 0, SMILES CC(C)(COP(=O)(O)OP(=O)(O)OC[C@H]1O[C@@H](N2C=NC3=C2N=CN=C3N)[C@H](O)[C@@H]1OP(=O)(O)O)[C@@H](O)C(=O)NCCC(=O)NCCSC(=O)[C@H](CC(=O)O)C(=O)C1=CC=CC=C1
- CoA (MNXM727276; chebi:57287), C21H32N7O16P3S, charge -4, SMILES CC(C)(COP(=O)([O-])OP(=O)([O-])OC[C@H]1O[C@@H](N2C=NC3=C2N=CN=C3N)[C@H](O)[C@@H]1OP(=O)([O-])[O-])[C@@H](O)C(=O)NCCC(=O)NCCS
EC numbers: 2.3.1.310 (benzoylsuccinyl-CoA thiolase)

The same reaction in each source database:
- KEGG R05587: (S)-2-Benzoylsuccinyl-CoA + CoA <=> Benzoyl-CoA + Succinyl-CoA
